# protein maelstrom
KEGG ortholog K18411
Symbol: MAEL

Functional classification:
KEGG Orthology (KO) > Brite Hierarchies > Protein families: genetic information processing > Chromosome and associated proteins
Chromosome and associated proteins > Eukaryotic type > Gene silencing > piRNA pathway

Genes in model organisms:
Homo sapiens (human): MAEL
Mus musculus (house mouse): Mael
Drosophila melanogaster (fruit fly): mael
Rattus norvegicus (rat): Mael

References:
Aravin AA et al. Cytoplasmic compartmentalization of the fetal piRNA pathway in mice. PLoS Genet 5:e1000764 (2009) PMID:20011505
Findley SD et al. Maelstrom, a Drosophila spindle-class gene, encodes a protein that colocalizes with Vasa and RDE1/AGO1 homolog, Aubergine, in nuage. Development 130:859-71 (2003) PMID:12538514
